Organism: Geobacillus thermodenitrificans (strain NG80-2)

Sub-pathway: D-ribose 5-phosphate from beta-D-ribopyranose
Step 1 of 2: D-ribose pyranase, gene rbsD (GTNG_3173), UniProt A4IT64, EC 5.4.99.62
  beta-D-ribopyranose = beta-D-ribofuranose [RHEA:25432]
  Location: Cytoplasm
  Function: Catalyzes the interconversion of beta-pyran and beta-furan forms of D-ribose.
  Evidence for the pathway: by sequence model

Pathway: D-ribose degradation (carbohydrate metabolism) in Geobacillus thermodenitrificans (strain NG80-2).
